fabA
Escherichia coli K-12 MG1655, RegulonDB 14.5

Location: 1015952-1016470, reverse strand
Promoter sequences: the transcription start is the capital letter

Genes in order:
1. fabA (b0954): β-hydroxyacyl-acyl carrier protein dehydratase/isomerase

Transcription units:
- fabA, from promoter fabAp (sigma70), start -28 from fabA, sequence actggtttattccgaactgatcggacttgttcagcgtacacgtgttagctatcctgcgtgCttcaataaaataaggcttac; activated by FadR; repressed by FabR. Unrated evidence, PMID 2832401, 7881463.
